Regulon: cgtR10 regulon
Species: Corynebacterium glutamicum ATCC 13032
Database: Abasy Atlas
Regulator gene: cg1084

Activated targets (4):
- cgtS10 (cg1083), two component sensor kinase: strong evidence
- cgtR10 (cg1084), two component response regulator: strong evidence
- cg1081: strong evidence
- cg1082, hypothetical protein: strong evidence
